Ligand: Vcl
Organism: Mus musculus
Protein name: Vinculin

Receptors in cell-cell communication lists:
- Alk (ALK tyrosine kinase receptor): listed by CellTalkDB, LIANA mouse consensus; PMID 21213368
- A0A338P795: listed by OmniPath ligrecextra; PMID 32196115
- Itgb5 (Integrin beta-5): listed by LIANA mouse consensus